# IGLV3-1
Organism: Homo sapiens
Identifier: P01715
Protein name: Immunoglobulin lambda variable 3-1

Regulation collected from pathway and interaction resources:
1. FOXP3 (Forkhead box protein P3) regulates transcription of IGLV3-1 [HTRIdb; PMID 20554955]

Intercellular roles and location: cell surface, ecm, extracellular, plasma membrane, secreted